MNXR201990: reaction in the MetaNetX namespace

Reaction: 3,4-dihydroxybenzaldehyde (MNXM2779) + 3,5-dihydroxybenzaldehyde (MNXM36109) = piceatannol (MNXM727679) + O2 (MNXM735438)
Mass and charge balanced.
Compounds:
- 3,4-dihydroxybenzaldehyde (MNXM2779; chebi:50205), C7H6O3, charge 0, SMILES O=CC1=CC=C(O)C(O)=C1
- 3,5-dihydroxybenzaldehyde (MNXM36109; chebi:50204), C7H6O3, charge 0, SMILES O=CC1=CC(O)=CC(O)=C1
- piceatannol (MNXM727679; chebi:28814), C14H12O4, charge 0, SMILES OC1=CC(O)=CC(/C=C/C2=CC(O)=C(O)C=C2)=C1
- O2 (MNXM735438; chebi:15379), O2, charge 0, SMILES O=O

The same reaction in each source database:
- Rhea 73815: piceatannol + O2 = 3,5-dihydroxybenzaldehyde + 3,4-dihydroxybenzaldehyde
